MNXR159344: Lysophosphatidylcholine hydrolase (18:0)

Reaction: 1-18:0-2-lysophosphatidylcholine + H2O = sn-glycerol 3-phosphocholine + octadecanoate
Not balanced or not checked.
Compounds:
- 1-18:0-2-lysophosphatidylcholine (MNXM1091651; biggM:1agpc180)
- H2O (WATER; mnx:WATER), H2O, charge 0, SMILES [H]O[H]
- sn-glycerol 3-phosphocholine (MNXM1369256; chebi:16870), C8H20NO6P, charge 0, SMILES C[N+](C)(C)CCOP(=O)([O-])OC[C@H](O)CO
- octadecanoate (MNXM236; chebi:25629), C18H35O2, charge -1, SMILES CCCCCCCCCCCCCCCCCC(=O)[O-]

The same reaction in each source database:
- BiGG LPCH180_sn1_c (Lysophosphatidylcholine hydrolase (18:0)): Sn-Glycero-3-phosphocholine + H+ + Octadecanoate (n-C18:0) = H2O H2O + 1-18:0-2-lysophosphatidylcholine
